Organism: Saccharomyces cerevisiae S288C
Source: YHTP2008, clusters from affinity purification and mass spectrometry

Subunits:
- GLN1
- HSP42
- SIS1

Complex: High-throughput cluster 198